# F0/F1 ATP synthase (complex V)
Organism: Saccharomyces cerevisiae S288C
Source: CYC2008 curated catalogue

Subunits:
ATP1
ATP14
ATP15
ATP16
ATP17
ATP18
ATP19
ATP2
ATP20
ATP3
ATP4
ATP5
ATP6
ATP7
ATP8
INH1
OLI1
TIM11

Method: Co-purification
References: PMID 9857174